Ortholog: myc-like oncogene
KEGG ortholog K09112
Symbol: SMYC, MYCS

Genes in model organisms
  Mus musculus (house mouse): Mycs
